Regulator: SH3PXD2B (SH3 and PX domains 2B)
Species: Homo sapiens
Database: CollecTRI2
Regulator class: other regulator or complex
Content: signed links from curated resources and from text mining of abstracts (ExTRI2); counts in brackets are statements of an increase or a decrease

Activated targets (1):
- ADIPOQ (adiponectin, C1Q and collagen domain containing): GOA
